Pathway figure: Categorization of peptide hormone families in plants, based on their structures and biosynthetic pathways
Paper: Peptide hormones in plants. Zhenbiao Zhang, et al. Mol Hortic. 2025;5(NA). PMC11756074, F1
Possible Homo sapiens genes, matched automatically to the figure's text: PTMS, EIF2B5, RTRAF, IDUA, STK16, TAOK2, WNK1, PAEP, PREP, PTPN22, DAPK3, ZGPAT, GRIP1, HMBS, CTSC, MIPEP

Caption: Categorization of peptide hormone families in plants, based on their structures and biosynthetic pathways. Peptide families in plants can be categorized into four distinct groups based on their functions, structures, and biosynthetic pathways. Peptides that undergo post-translational modification (PTM) and exhibit cysteine-richness (Cys-rich) are secreted via the conventional protein secretion (CPS) pathway. In this pathway, preprotein precursors are initially processed in the endoplasmic reticulum (ER), subsequently transported to the Golgi apparatus, and finally secreted into the apoplast through the endomembrane system. In contrast to the CPS pathway, precursors derived from immunoreactive peptides (such as systemin and Pep) and small open reading frames (sORFs) or microRNAs are secreted via the unconventional protein secretion (UPS) pathway, which includes vacuoles, Exocyst-positive organelles (EXPOs), and multivesicular bodies (MVBs). Major references to classification schemes for these polypeptide families are presented, including aCPS and aUPS referenced from Wang X., 2018 (2018); bPTM and bCys-rich from Matsubayashi 2014 (2014); cImmunoreaction from Del Corpo D., 2024 (2024); dsORF/microRNA from Tavormina P., 2015 (2015); eCLE from Ohyama K., 2009 (2009); fRALF from Murphy E., 2014 (2014); gPEP from Huffaker A., 2006 (2006); hENOD40 from Campalans A., 2004 (2004)
